7-cyano-7-deazaguanine biosynthesis in Methylorubrum extorquens (strain PA1) (Methylobacterium extorquens)

Class: Purine metabolism

Member: 7-cyano-7-deazaguanine synthase, gene queC (Mext_1226), UniProt A9W222, EC 6.3.4.20
  7-carboxy-7-carbaguanine + NH4(+) + 2 ATP => 7-cyano-7-carbaguanine + 2 AMP + 2 diphosphate + 2 H(+) [RHEA:27982]
  7-carboxy-7-carbaguanine + ATP + H(+) => 7-carboxyadenylyl-7-carbaguanine + diphosphate [RHEA:85175]
  7-carboxyadenylyl-7-carbaguanine + NH4(+) => 7-amido-7-carbaguanine + AMP + 2 H(+) [RHEA:85179]
  7-amido-7-carbaguanine + ATP => 7-iminomethyladenylyl-7-carbaguanine + diphosphate [RHEA:85183]
  7-iminomethyladenylyl-7-carbaguanine => 7-cyano-7-carbaguanine + AMP + H(+) [RHEA:85187]
  Cofactors: Zn(2+)
  Function: Catalyzes the ATP-dependent conversion of 7-carboxy-7-deazaguanine (CDG) to 7-cyano-7-deazaguanine (preQ(0)).
  Evidence for the pathway: by sequence model
